Galactose metabolism: steps and enzymes across species

Class: Carbohydrate metabolism. Curated in 190 organisms.

Members:
- Galactokinase (EC 2.7.1.6), 145 proteins: alpha-D-galactose + ATP = alpha-D-galactose 1-phosphate + ADP + H(+)
- Galactose-1-phosphate uridylyltransferase (EC 2.7.7.12), 48 proteins: alpha-D-galactose 1-phosphate + UDP-alpha-D-glucose = alpha-D-glucose 1-phosphate + UDP-alpha-D-galactose
- UDP-glucose 4-epimerase (EC 5.1.3.2), 32 proteins: UDP-alpha-D-glucose = UDP-alpha-D-galactose
- UDP-glucose 4-epimerase (EC 5.1.3.2, 5.1.3.7), 8 proteins: UDP-alpha-D-glucose = UDP-alpha-D-galactose; UDP-N-acetyl-alpha-D-glucosamine = UDP-N-acetyl-alpha-D-galactosamine
- Galactose mutarotase (EC 5.1.3.3), 6 proteins: alpha-D-galactose = beta-D-galactose; alpha-D-glucose = beta-D-glucose
- Bifunctional protein GAL10 (EC 5.1.3.2, 5.1.3.3), 4 proteins: UDP-alpha-D-glucose = UDP-alpha-D-galactose; alpha-D-glucose = beta-D-glucose
- Galactose-1-phosphate uridylyltransferase 1 (EC 2.7.7.12), 2 proteins: alpha-D-galactose 1-phosphate + UDP-alpha-D-glucose = alpha-D-glucose 1-phosphate + UDP-alpha-D-galactose
- Galactose-1-phosphate uridylyltransferase 2 (EC 2.7.7.12), 2 proteins: alpha-D-galactose 1-phosphate + UDP-alpha-D-glucose = alpha-D-glucose 1-phosphate + UDP-alpha-D-galactose
- Bifunctional UDP-glucose 4-epimerase and UDP-xylose 4-epimerase 1 (EC 5.1.3.2, 5.1.3.5), 2 proteins: UDP-alpha-D-glucose = UDP-alpha-D-galactose; UDP-beta-L-arabinopyranose = UDP-alpha-D-xylose
- Probable galactose-1-phosphate uridylyltransferase (EC 2.7.7.12), 2 proteins: alpha-D-galactose 1-phosphate + UDP-alpha-D-glucose = alpha-D-glucose 1-phosphate + UDP-alpha-D-galactose
- UDP-glucose 4-epimerase 2 (EC 5.1.3.2), 2 proteins: UDP-alpha-D-glucose = UDP-alpha-D-galactose
- UDP-glucose 4-epimerase 4 (EC 5.1.3.2), 2 proteins: UDP-alpha-D-glucose = UDP-alpha-D-galactose
- Bifunctional protein gal10 (EC 5.1.3.2, 5.1.3.3), 1 protein: UDP-alpha-D-glucose = UDP-alpha-D-galactose; alpha-D-glucose = beta-D-glucose
- UDP-glucose 4-epimerase uge1 (EC 5.1.3.2), 1 protein: UDP-alpha-D-glucose = UDP-alpha-D-galactose
- Putative galactokinase (EC 2.7.1.6), 1 protein: alpha-D-galactose + ATP = alpha-D-galactose 1-phosphate + ADP + H(+)
- UDP-glucose 4-epimerase GEPI42 (EC 5.1.3.2), 1 protein: UDP-alpha-D-glucose = UDP-alpha-D-galactose
- UDP-glucose 4-epimerase GEPI48 (EC 5.1.3.2), 1 protein: UDP-alpha-D-glucose = UDP-alpha-D-galactose
- UTP--glucose-1-phosphate uridylyltransferase 1 (EC 2.7.7.9), 1 protein: alpha-D-glucose 1-phosphate + UTP + H(+) = UDP-alpha-D-glucose + diphosphate
- Putative UDP-glucose 4-epimerase (EC 5.1.3.2), 1 protein: UDP-alpha-D-glucose = UDP-alpha-D-galactose
- Bifunctional UDP-glucose 4-epimerase and UDP-xylose 4-epimerase 3 (EC 5.1.3.2, 5.1.3.5), 1 protein: UDP-alpha-D-glucose = UDP-alpha-D-galactose; UDP-beta-L-arabinopyranose = UDP-alpha-D-xylose
- UDP-glucose 4-epimerase 5 (EC 5.1.3.2), 1 protein: UDP-alpha-D-glucose = UDP-alpha-D-galactose
- Galactose 1-dehydrogenase (EC 1.1.1.48), 1 protein: D-galactose + NAD(+) = D-galactono-1,4-lactone + NADH + H(+)
- L-galactose dehydrogenase (EC 1.1.1.445), 1 protein: L-galactose + NADP(+) = L-galactono-1,5-lactone + NADPH + H(+)
- L-galactono-1,5-lactonase (EC 3.1.1.126), 1 protein: L-galactono-1,5-lactone + H2O = L-galactonate + H(+)
- L-galactonate-5-dehydrogenase (EC 1.1.1.414), 1 protein: L-galactonate + NAD(+) = keto-D-tagaturonate + NADH + H(+)
- UDP-glucose 4-epimerase 1 (EC 5.1.3.2), 1 protein: UDP-alpha-D-glucose = UDP-alpha-D-galactose
- UDP-glucose 4-epimerase 3 (EC 5.1.3.2), 1 protein: UDP-alpha-D-glucose = UDP-alpha-D-galactose
Regulators:
- HTH-type transcriptional regulator GalR, 6 proteins
